YY2 (YY2 transcription factor)
Homo sapiens, CollecTRI

Content: signed transcription factor to target gene interactions collected from curated and text-mined resources

Activated targets (3):
- FOS (Fos proto-oncogene, AP-1 transcription factor subunit): GOA, SIGNOR; PMID 15087442
- IFNB1 (interferon beta 1): TFactS; PMID 16260628
- TP53 (tumor protein p53): GOA, SIGNOR; PMID 15087442
